A biochemical reaction

Equation
D-Ornithine <=> Putrescine + CO2

Compounds
* CO2 (C00011, CO2)
* Putrescine (C00134, C4H12N2)
* D-Ornithine (C00515, C5H12N2O2)

Substrate-product pairs
* Putrescine / D-Ornithine (RC00299)

Pathways
* D-Amino acid metabolism (map00470)
* Metabolic pathways (map01100)

The reaction described above: D-ornithine carboxy-lyase
KEGG reaction R12304

Enzymes
* D-ornithine/D-lysine decarboxylase (EC 4.1.1.116)

Orthologs
* D-ornithine/D-lysine decarboxylase (dokD, K23385)
